EC 2.5.1.81: geranylfarnesyl diphosphate synthase

Other names: FGPP synthase
Class: Transferases (EC 2.-.-.-) > Transferring alkyl or aryl groups, other than methyl groups (EC 2.5.-.-) > Transferring alkyl or aryl groups, other than methyl groups (EC 2.5.1.-)
Reaction catalysed:
- isopentenyl diphosphate + (2E,6E,10E)-geranylgeranyl diphosphate = (2E,6E,10E,14E)-geranylfarnesyl diphosphate + diphosphate
Rhea reactions: isopentenyl diphosphate + (2E,6E,10E)-geranylgeranyl diphosphate = (2E,6E,10E,14E)-geranylfarnesyl diphosphate + diphosphate (RHEA:25694)
Comments:
- The enzyme from Methanosarcina mazei is involved in biosynthesis of the polyprenyl side-chain of methanophenazine, an electron carrier utilized for methanogenesis.
- It prefers geranylgeranyl diphosphate and farnesyl diphosphate as allylic substrate.
- The enzyme from Aeropyrum pernix prefers farnesyl diphosphate as allylic substrate.
- The enzyme is involved in the biosynthesis of C25-C25 membrane lipids.
- Formerly EC 2.5.1.n2.
Cofactors recorded on its proteins: Mg(2+) (17)
Pathways recorded on its proteins:
- Secondary metabolite biosynthesis; terpenoid biosynthesis (14)
- Isoprenoid biosynthesis (1)

Swiss-Prot proteins (17 in 14 organisms):
- Aeropyrum pernix: fgs (Q9UWR6)
- Aspergillus calidoustus: AcldOS (A0A0U5G0B1)
- Aspergillus clavatus (strain ATCC 1007 / CBS 513.65 / DSM 816 / NCTC 3887 / NRRL 1 / QM 1276 / 107): oblA (A1C8C3)
- Aspergillus fischeri (strain ATCC 1020 / DSM 3700 / CBS 544.65 / FGSC A1164 / JCM 1740 / NRRL 181 / WB 181) (Neosartorya fischeri): NfSS (A1DN30)
- Aspergillus ustus: AuAS (P9WEP0)
- Cochliobolus heterostrophus (strain C5 / ATCC 48332 / race O) (Southern corn leaf blight fungus) (Bipolaris maydis): oblA (M2V8C1), tpcA (M2U578)
- Colletotrichum orbiculare (strain 104-T / ATCC 96160 / CBS 514.97 / LARS 414 / MAFF 240422) (Cucumber anthracnose fungus) (Colletotrichum lagenarium): btcA (N4V6D4)
- Emericella variicolor (Aspergillus stellatus): EvAS (A0A169T193), EvVS (A0A0P0ZD79), oblA (A0A1V1FVQ6)
- Leucosceptrum canum (Hairy white-wand) (Clerodendron leucosceptrum): GFDPS (A0A0U3BRC5)
- Methanosarcina mazei (strain ATCC BAA-159 / DSM 3647 / Goe1 / Go1 / JCM 11833 / OCM 88) (Methanosarcina frisia): MM_0789 (Q8PYS1)
- Natronomonas pharaonis (strain ATCC 35678 / DSM 2160 / CIP 103997 / JCM 8858 / NBRC 14720 / NCIMB 2260 / Gabara) (Halobacterium pharaonis): idsA3 (Q3IPL1)
- Neocamarosporium betae (Beet black rot fungus) (Pleospora betae): btcA (A0A2Z6FZ31)
- Penicillium brasilianum: PbSS (A0A2Z6AQX7)
- Talaromyces verruculosus (Penicillium verruculosum): PvPS (A0A2Z6AQX6)
